Arpc3 (MGI:MGI:1928375)
GO-CAM causal activity model. Organism: Mus musculus.

Annotated activities:
- Arpc3 has protein binding; input Spag6l [physical interaction: PMID 31146259]
Other statements:
- Arpc3 (located in lamellipodium) [direct assay: PMID 15294161]
- Arpc3 (part of Arp2/3 protein complex) [author statement supported by traceable reference: PMID 12473693]